The OleTJE catalytic cycle
Catalytic Determinants of Alkene Production by the Cytochrome P450 Peroxygenase OleTJE. Sarah Matthews, et al. J Biol Chem. 2017 Mar 24;292(12):5128-5143. PMC5377825, F1

The OleTJE catalytic cycle. OleTJE catalyzes the oxidative decarboxylation of fatty acids (major reaction) and can also hydroxylate fatty acids at the α- and β-positions (minor reaction). The canonical P450 catalytic cycle is shown in circular representation, initiating with the binding of fatty acid substrate (shown as RH, and also as a chemical structure) that converts the LS OleTJE P450 to a HS form. Shown in gray arrows from this point onwards are reduction (×2) and protonation (×1) steps that follow the canonical path and require one or more redox partners. The thick black arrow traversing the cycle illustrates the “peroxide shunt” pathway by which ferric, fatty acid-bound OleTJE can be converted directly to the transient ferric-hydroperoxo (compound 0) form using H2O2. At this point, the canonical and peroxide shunt pathways converge with a protonation step that results in dehydration of a transient intermediate to form the ferryl-oxo compound I. Compound I deprotonates the substrate, producing a substrate radical and the ferryl-hydroxo compound II. At this stage, the catalytic pathways for substrate hydroxylation and decarboxylation diverge. Hydroxylated fatty acids are formed by the “radical rebound” mechanism (), as shown in the outer loop to the left of the main cycle (gray arrows). However, recent studies have indicated that that fatty acid decarboxylation to form terminal alkenes likely involves an unusually stable compound II and that reduction of compound II (or another oxidant) by the substrate radical could form a substrate diradical or carbocation species that decomposes with CO2 release to form the terminal alkene product (, ). The P450 heme (illustrated by the iron in the relevant oxidation state and equatorial/axial bonds) is shaded to approximate the color of the relevant heme intermediate species.
